Isopentenyl diphosphate biosynthesis via DXP pathway in Protochlamydia amoebophila (strain UWE25)

Class: Isoprenoid biosynthesis

Sub-pathway: isopentenyl diphosphate from 1-deoxy-D-xylulose 5-phosphate
Step 1 of 6: 1-deoxy-D-xylulose 5-phosphate reductoisomerase, gene dxr (pc0260), UniProt Q6MEL5, EC 1.1.1.267
  1-deoxy-D-xylulose 5-phosphate + NADPH + H(+) => 2-C-methyl-D-erythritol 4-phosphate + NADP(+) [RHEA:13717]
  Cofactors: Mg(2+), Mn(2+)
  Function: Catalyzes the NADPH-dependent rearrangement and reduction of 1-deoxy-D-xylulose-5-phosphate (DXP) to 2-C-methyl-D-erythritol 4-phosphate (MEP).
  Evidence for the pathway: by sequence model
Step 2 of 6: 2-C-methyl-D-erythritol 4-phosphate cytidylyltransferase, gene ispD (pc0327), UniProt Q6MEE8, EC 2.7.7.60
  2-C-methyl-D-erythritol 4-phosphate + CTP + H(+) = 4-CDP-2-C-methyl-D-erythritol + diphosphate [RHEA:13429]
  Evidence for the pathway: by sequence model
Step 3 of 6: 4-diphosphocytidyl-2-C-methyl-D-erythritol kinase, gene ispE (pc1589), UniProt Q6MAT6, EC 2.7.1.148
  4-CDP-2-C-methyl-D-erythritol + ATP = 4-CDP-2-C-methyl-D-erythritol 2-phosphate + ADP + H(+) [RHEA:18437]
  Evidence for the pathway: by sequence model
Step 5 of 6: 4-hydroxy-3-methylbut-2-en-1-yl diphosphate synthase (flavodoxin), gene ispG (pc0740), UniProt Q6MD85, EC 1.17.7.3
  (2E)-4-hydroxy-3-methylbut-2-enyl diphosphate + oxidized [flavodoxin] + H2O + 2 H(+) = 2-C-methyl-D-erythritol 2,4-cyclic diphosphate + reduced [flavodoxin] [RHEA:43604]
  Cofactors: [4Fe-4S] cluster
  Evidence for the pathway: by sequence model
Step 6 of 6: 4-hydroxy-3-methylbut-2-enyl diphosphate reductase, gene ispH (pc1078), UniProt Q6MC97, EC 1.17.7.4
  isopentenyl diphosphate + 2 oxidized [2Fe-2S]-[ferredoxin] + H2O = (2E)-4-hydroxy-3-methylbut-2-enyl diphosphate + 2 reduced [2Fe-2S]-[ferredoxin] + 2 H(+) [RHEA:24488]
  dimethylallyl diphosphate + 2 oxidized [2Fe-2S]-[ferredoxin] + H2O = (2E)-4-hydroxy-3-methylbut-2-enyl diphosphate + 2 reduced [2Fe-2S]-[ferredoxin] + 2 H(+) [RHEA:24825]
  Cofactors: [4Fe-4S] cluster
  Function: Catalyzes the conversion of 1-hydroxy-2-methyl-2-(E)-butenyl 4-diphosphate (HMBPP) into a mixture of isopentenyl diphosphate (IPP) and dimethylallyl diphosphate (DMAPP). Acts in the terminal step of the DOXP/MEP pathway for isoprenoid precursor biosynthesis.
  Evidence for the pathway: by sequence model
